iAM_Pb448: Fatty Acid Degradation
Organism: Plasmodium berghei
1 reaction and 6 genes.
The model file names no subsystems; reactions are grouped by the subsystem or pathway that their identifiers have in BiGG, VMH, KEGG or MetaCyc, so a group may be only a fragment of its pathway.

- ATP + Coenzyme A + Tetradecanoate (n-C14:0) -> AMP + Diphosphate + Tetradecanoyl-CoA (n-C14:0CoA) in the cytosol. Fatty acid  CoA ligase  tetradecanoate, encoded by PBANKA_123990 or PBANKA_111870 or PBANKA_010470 or PBANKA_031180 or PBANKA_145330 or PBANKA_0311800.